Automatic matches of the figure's words to Homo sapiens gene names (unchecked): CCL2, VWF, ICAM1, ICAM2, CCR2

Caption: a | Dysregulation of the renin–angiotensin–aldosterone system (RAAS) as a consequence of the downregulation of angiotensin-converting enzyme 2 (ACE2) by viral binding leads to decreased cleavage of angiotensin I and angiotensin II, resulting in elevated vasoconstriction and increased vascular permeability. Viral binding also results in endothelial cell damage, endothelial cell activation and thromboinflammation. b | Thromboinflammation in blood vessels is driven by the activation of endothelial cells and blood monocytes, which increase tissue factor membrane expression. Tissue factor is a key driver of thrombin generation. Severe acute respiratory syndrome coronavirus 2 (SARS-CoV-2)-infected or damaged endothelial cells, as well as endothelial cells stimulated by systemic or locally produced cytokines, upregulate the expression of adhesion molecules such as ICAM1 and of monocyte and neutrophil chemoattractants such as CXCL1 (not shown) and CCL2. The binding of thrombin to endothelial receptors (not shown) mobilizes vesicles containing prestored P-selectin and von Willebrand factor (vWF) (not shown), which, in turn, facilitate the recruitment of neutrophils and bind to and activate circulating platelets, respectively. The endothelial cell damage induced by the virus also exposes endothelial tissue factor, which further amplifies platelet deposition and thrombus formation. Moreover, monocytes and neutrophils are recruited to the damaged vessels by deposited platelets. Monocyte-derived tissue factor-rich microvesicles also activate the extrinsic coagulation pathway. Neutrophils recruited by the damaged endothelial cells and platelets can release neutrophil extracellular traps (NETs), which activate the intrinsic (contact activation) coagulation pathway, leading to massive fibrin deposition and blood clotting. Both neutrophils and monocytes express the integrin macrophage 1 antigen (MAC1), which allows them to bind to the damaged endothelial cells, activated platelets and deposited fibrin. COVID-19, coronavirus disease 2019. Adapted from ref. and ref., Springer Nature Limited.
Paper: Leukocyte trafficking to the lungs and beyond: lessons from influenza for COVID-19. Ronen Alon, et al. Nat Rev Immunol. 2020 Nov 19 :1-16. PMC7675406, F3
Pathway figure: Leukocyte trafficking to the lungs and beyond: lessons from influenza for COVID-19
